Reaction: NADH (MNXM10) + 2 H(+) (MNXM1) + 2,3-dihydroxybenzoate (MNXM455) = 2,3-dihydroxy-2,3-dihydrobenzoic acid (MNXM1107702) + NAD(+) (MNXM8)
Mass and charge balanced.
Compounds:
- NADH (MNXM10; chebi:57945), C21H27N7O14P2, charge -2, SMILES NC(=O)C1=CN([C@@H]2O[C@H](COP(=O)([O-])OP(=O)([O-])OC[C@H]3O[C@@H](N4C=NC5=C4N=CN=C5N)[C@H](O)[C@@H]3O)[C@@H](O)[C@H]2O)C=CC1
- H(+) (MNXM1; mnx:PROTON), H, charge 1, SMILES [H+]
- 2,3-dihydroxybenzoate (MNXM455; chebi:36654), C7H5O4, charge -1, SMILES O=C([O-])C1=C(O)C(O)=CC=C1
- 2,3-dihydroxy-2,3-dihydrobenzoic acid (MNXM1107702; chebi:15941), C7H8O4, charge 0, SMILES O=C(O)C1=CC=CC(O)C1O
- NAD(+) (MNXM8; chebi:57540), C21H26N7O14P2, charge -1, SMILES NC(=O)C1=CC=C[N+]([C@@H]2O[C@H](COP(=O)([O-])OP(=O)([O-])OC[C@H]3O[C@@H](N4C=NC5=C4N=CN=C5N)[C@H](O)[C@@H]3O)[C@@H](O)[C@H]2O)=C1

The same reaction in each source database:
- BiGG: 2,3-Dihydroxybenzoate + H+ + Nicotinamide adenine dinucleotide - reduced = 2,3-Dihydro-2,3-dihydroxybenzoate + Nicotinamide adenine dinucleotide
- MetaCyc: 5,6-dihydroxycyclohexa-1,3-diene carboxylate + NAD+ => 2,3-dihydroxybenzoate + NADH + H+
- VMH: Nicotinamide adenine dinucleotide + 2,3-Dihydro-2,3-dihydroxybenzoate => h + Nicotinamide adenine dinucleotide - reduced + 2,3-Dihydroxybenzoate

Names: 2,3-dihydro-2,3-dihydroxybenzoate dehydrogenase
EC numbers: 1.3.1; 1.3.1.28 (2,3-dihydro-2,3-dihydroxybenzoate dehydrogenase)
Source identifiers: BiGG DHBD, MetaCyc RXN-23303, VMH DHBD
MetaNetX MNXR192410
